DU transport in Acinetobacter baumannii ATCC 19606 = CIP 70.34 = JCM 6841
Subsystem of Curated model of A. baumannii ATCC 19606 (BioModels MODEL2406250008), a genome-scale metabolic model of Acinetobacter baumannii ATCC 19606 = CIP 70.34 = JCM 6841. It holds 1 reaction and 1 gene.

1. Deoxyuridine:proton symporter
   External Deoxyuridine [extracellular] + External H+ [extracellular] -> Deoxyuridine [cytoplasm] + H+ [cytoplasm]
   Genes: PROKKA_00205